LacI family transcriptional regulator, asc operon repressor
KEGG ortholog K03487
Symbol: ascG

Functional classification:
  KEGG Orthology (KO) > Brite Hierarchies > Protein families: genetic information processing > Transcription factors
  Transcription factors > Prokaryotic type > Helix-turn-helix > LacI family

Genes in model organisms:
  Escherichia coli K-12 MG1655: ascG

Cross-references:
  COG: COG1609

References:
  Ishida Y et al. Participation of regulator AscG of the beta-glucoside utilization operon in regulation of the propionate catabolism operon. J Bacteriol 191:6136-44 (2009) doi:10.1128/JB.00663-09
